Reactions and enzymes of one metabolic pathway
-  (EC 1.8.1): carbon disulfide + dioxygen + NADH + H+ = carbonyl sulfide + hydrogen sulfide + H2O + NAD+
   note: natural substrates
   ids: MetaCyc RXN-8272
- carbon disulfide hydrolase (EC 3.13.1.5); carbonyl sulfide hydrolase (EC 3.13.1.7); carbonic anhydrase (EC 4.2.1.1) [Homo sapiens CA12, CA13, CA14, CA1, CA2, CA3, CA4, CA5A, CA5B, CA6, CA7, CA9; Mus musculus Ca12, Ca13, Ca14, Ca15, Ca1, Ca2, Ca3, Ca4, Ca5a, Ca5b, Ca6, Ca7; Saccharomyces cerevisiae S288C NCE103; Escherichia coli K-12 can, cynT; Arabidopsis thaliana ACA1, ACA2, ACA3, ACA4, ACA5, ACA6, ACA7, ACA8, BCA1, BCA2, BCA3, BCA4; Bacillus subtilis subsp. subtilis str. 168 ytiB, yvdA]: carbonyl sulfide + H2O = CO2 + hydrogen sulfide
   note: natural substrates
   ids: MetaCyc RXN-1901; SABIO-RK 14362; BRENDA BR50721
Gene names in square brackets are Swiss-Prot proteins with that EC number.

Pathway: carbon disulfide oxidation II (aerobic) (MetaCyc pathway; reactions matched in BKMS-react)